Reaction: GDP + CPD-8594 = GDP-L-fucose + B-D-Gal-14-B-D-NAcGln-Glglycopeptides
Not balanced or not checked.
Compounds:
- GDP (MNXM1103285; chebi:58189), C10H12N5O11P2, charge -3, SMILES NC1=NC2=C(N=CN2[C@@H]2O[C@H](COP(=O)([O-])OP(=O)([O-])[O-])[C@@H](O)[C@H]2O)C(=O)N1
- CPD-8594 (MNXM507071; seedM:cpd25354), C20H34NO15*, charge 0, SMILES [*]O[C@@H]1O[C@H](CO)[C@@H](O[C@@H]2O[C@H](CO)[C@H](O)[C@H](O)[C@H]2O)[C@H](O[C@@H]2O[C@@H](C)[C@@H](O)[C@@H](O)[C@@H]2O)[C@H]1NC(C)=O
- GDP-L-fucose (MNXM1364175; chebi:17009), C16H25N5O15P2, charge 0, SMILES C[C@@H]1OC(OP(=O)(O)OP(=O)(O)OC[C@H]2O[C@@H](N3C=NC4=C3N=C(N)NC4=O)[C@H](O)[C@@H]2O)[C@@H](O)[C@H](O)[C@@H]1O
- B-D-Gal-14-B-D-NAcGln-Glglycopeptides (MNXM491698; seedM:cpd22406), C28H47N2O21*, charge 0, SMILES [*]O[C@H]1O[C@H](CO[C@@H]2O[C@H](CO)[C@@H](O[C@@H]3O[C@H](CO)[C@H](O)[C@H](O)[C@H]3O)[C@H](O)[C@H]2NC(C)=O)[C@H](O)[C@H](O[C@@H]2O[C@H](CO)[C@H](O)[C@H](O)[C@H]2O)[C@H]1NC(C)=O

The same reaction in each source database:
- ModelSEED: B-D-Gal-14-B-D-NAcGln-Glglycopeptides + GUANOSINE_DIPHOSPHATE_FUCOSE = GDP + H+ + CPD-8594

Names: plasma alpha-3-fucosyltransferase; 4-galactosyl-N-acetylglucosaminide 3-alpha-L-fucosyltransferase; GALACTOSIDE-3-FUCOSYLTRANSFERASE-RXN.c; GDP-L-fucose:1,4-beta-D-galactosyl-N-acetyl-D-glucosaminyl-R 3-L-fucosyltransferase; GDP-beta-L-fucose:(1->4)-beta-D-galactosyl-N-acetyl-D-glucosaminyl-R 3-alpha-L-fucosyltransferase; GDP-beta-L-fucose:1,4-beta-D-galactosyl-N-acetyl-D-glucosaminyl-R 3-L-fucosyltransferase; GDP-beta-L-fucose:1,4-beta-D-galactosyl-N-acetyl-D-glucosaminyl-R 3-alpha-L-fucosyltransferase; Lewis-negative alpha-3-fucosyltransferase; galactoside 3-fucosyltransferase; guanosine diphosphofucose-glucoside alpha1->3-fucosyltransferase
EC numbers: 2.4.1.152 (4-galactosyl-N-acetylglucosaminide 3-alpha-L-fucosyltransferase)
Source identifiers: ModelSEED rxn19749
MetaNetX MNXR175457
